Regulator: USF3 (upstream transcription factor family member 3)
Species: Homo sapiens
Database: CollecTRI2
Regulator class: DNA-binding transcription factor
Content: signed links from curated resources and from text mining of abstracts (ExTRI2); counts in brackets are statements of an increase or a decrease

Activated targets (1):
- WNT16 (Wnt family member 16): ExTRI2; PMID 33058301

Repressed targets (1):
- TNFSF11 (TNF superfamily member 11): ExTRI2 (0 up, 2 down); PMID 33058301

Targets with no sign in the literature, given a positive sign by the database's default rules (1):
- RUNX2 (RUNX family transcription factor 2): ExTRI2; PMID 33058301
